Reaction class: C1b-C2x:*-*:C1b+C5a-C1x+C2y; C5a-C2y:O5a+*-*+N1y:C1b+C8y-C2x+C8y; N1b-N1y:*-C2y:C1a+C1b-C1a+C1x
KEGG reaction class RC02086 (atom-type changes at the reaction centre, the different atoms and the matched atoms)

Substrate-product pairs:
* 6-Hydroxypseudooxynicotine / 5-(N-Methyl-4,5-dihydro-1H-pyrrol-2-yl)pyridin-2-ol
* 2,6-Dihydroxypseudooxynicotine / 2,6-Dihydroxy-N-methylmyosmine
* Pseudooxynicotine / N-Methylmyosmine

Reactions:
* 2,6-Dihydroxypseudooxynicotine <=> 2,6-Dihydroxy-N-methylmyosmine + H2O (R07947)
* N-Methylmyosmine + H2O <=> Pseudooxynicotine (R11176)

Pathways:
* Nicotinate and nicotinamide metabolism (rn00760)
* Metabolic pathways (rn01100)
* Microbial metabolism in diverse environments (rn01120)
